Relations of Homo sapiens TSPAN33 in Comparative Toxicogenomics Database, through Pathway Commons
Pathway Commons computed the links between genes from records about chemicals. Many just mean that two genes share a chemical or a treatment in the cited papers.

TSPAN33 has its expression controlled by INS [PMID 28628672]; NOG [PMID 27188386]; TGFB1 [PMID 30165855].
TSPAN33 is affected by 17beta-estradiol [PMID 30165855]; 3-isobutyl-1-methyl-7H-xanthine [PMID 28628672]; N(alpha)-methyl-L-tryptophan [PMID 31054353]; acrylamide [PMID 32763439]; aflatoxin B1 [PMID 19770486, 20106945, 21641981, 30157460]; aldehyde [PMID 25014914]; all-trans-retinoic acid [PMID 23724009, 33167477]; benzene [PMID 19162166]; benzo[a]pyrene [PMID 20106945, 22228805, 27901495, 30157460, 32234424]; bisphenol F [PMID 28628672]; butanal [PMID 26079696]; cadmium atom [PMID 24376830]; carbamazepine [PMID 25979313]; cisplatin [PMID 27392435, 27594783]; cyclosporin A [PMID 20106945]; dexamethasone [PMID 28628672]; dichloroacetic acid [PMID 33405312]; dorsomorphin [PMID 27188386]; ethyl methanesulfonate [PMID 23649840]; formaldehyde [PMID 23649840]; indometacin [PMID 28628672]; methyl methanesulfonate [PMID 23649840]; methylmercury chloride [PMID 28001369]; nickel sulfate [PMID 22714537]; paracetamol [PMID 22230336, 33387578].
TSPAN33 is affected by pentanal [PMID 26079696]; phenylmercury acetate [PMID 27188386]; propanal [PMID 26079696]; sunitinib [PMID 31533062]; thimerosal [PMID 27188386]; trichostatin A [PMID 24935251, 26272509, 27188386]; triclosan [PMID 30510588]; tunicamycin [PMID 22378314]; valproic acid [PMID 19101580, 23179753, 25979313, 27188386, 29154799].